Pathway figure: Variants of the diaminopimelate/lysine-synthesis pathways in bacteria
Paper: Cloning, expression, purification, crystallization and X-ray diffraction analysis of dihydrodipicolinate synthase from the human pathogenic bacterium Bartonella henselae strain Houston-1 at 2.1 Å resolution. Kubra F. Naqvi, et al. Acta Crystallogr F Struct Biol Commun. 2016 Jan 1;72(Pt 1):2-9. PMC4708043, F1

Caption: Variants of the diaminopimelate/lysine-synthesis pathways in bacteria. (a) The synthesis of THDP from aspartate, (b) the acyl pathway, (c) the meso-diaminopimelate dehydrogenase (Ddh) pathway and (d) the diaminopimelate aminotransferase (DapL) pathway. Abbreviations are as follows: LysC, aspartate kinase; Asd, aspartate semialdehyde dehydrogenase; DapA, dihydrodipicolinate synthase; DapB, dihydrodipicolinate reductase; DapD, 2,3,4,5-tetrahydropyridine-2,6-dicarboxylate N-acyltransferase); DapC, acyl-diaminopimelate aminotransferase; DapE, acyl-diaminopimelate deacylase; Ddh, meso-diaminopimelate dehydrogenase; DapL, l,l-diaminopimelate aminotransferase; DapE, diaminopimelate epimerase; LysA, meso-diaminopimelate decarboxylase; MurE, UDP-N-acetylmuramoylalanyl-d-glutamate-2,6-diaminopimelate ligase; LysU, lysine-tRNA synthetase.
